Gene set: TGFb Family Member Receptor
Species: Homo sapiens
Database: ImmPort immune gene lists

Genes (12):
ACVR1B, ACVR1C, ACVR2A, ACVR2B, ACVRL1, AMHR2, BMPR1A, BMPR1B, BMPR2, TGFBR1, TGFBR2, TGFBR3
